Pathway figure: Type I Interferon: Potential Therapeutic Target for Psoriasis?
Paper: Type I Interferon: Potential Therapeutic Target for Psoriasis?. Yihong Yao, et al. PLoS One. 2008;3(7):e2737. PMC2481274, F2
Automatic matches of the figure's words to Homo sapiens gene names (unchecked): IRF2, IFIT2, TYK2, IRF1, STAT1, STAT2, PML

Caption: Pathway image was generated with GeneGo's MetaCore integrated software suite. Individual symbols within the image represent well–characterized proteins or protein complexes. Arrows linking the proteins represent the stimulatory, inhibitory, or interactive effect of the protein on the target protein. Thermometers adjacent to the individual symbols represent relative expression levels (red indicates overexpression; blue indicates underexpression) of transcripts that encode the protein (or protein complex) within the particular pathway.
